HST4, Hst4p (Saccharomyces cerevisiae S288c)

Lipid-related gene in the LIPID MAPS Proteome Database (LMP007147). Gene ID 851772. UniProt P53688.

Synonyms: -
EC Number: 3.5.1.-
Catalytic Activity: NAD(+) + an acetylprotein = nicotinamide + O- acetyl-ADP-ribose + a protein. {ECO:0000255 PROSITE- ProRule:PRU00236}.
Cofactor: Name=Zn(2+); Xref=ChEBI:CHEBI:29105; Evidence={ECO:0000250}; Note=Binds 1 zinc ion per subunit. {ECO:0000250};
Cofactor: Name=Zn(2+); Xref=ChEBI:CHEBI:29105; Evidence= ; Note=Binds 1 zinc ion per subunit. ;
Function: NAD-dependent histone deacetylase, which contributes together with HST3 to histone H3 'Lys-56' deacetylation, regulation of telomeric silencing, proper cell cycle progression, DNA damage control, DNA recombination, and genomic maintenance. {ECO:0000269 PubMed:10841563, ECO:0000269 PubMed:16487579, ECO:0000269 PubMed:16815704, ECO:0000269 PubMed:17106263}.
Similarity: Belongs to the sirtuin family. Class I subfamily
Similarity: Belongs to the sirtuin family. Class I subfamily. {ECO:0000305}.
Similarity: Contains 1 deacetylase sirtuin-type domain
Similarity: Contains 1 deacetylase sirtuin-type domain. {ECO:0000255 PROSITE-ProRule:PRU00236}.
Subcellular Location: Nucleus {ECO:0000269 PubMed:14562095, ECO:0000269 PubMed:17106263}.
KEGG pathways: Metabolic pathways; Nicotinate and nicotinamide metabolism
GO function: DNA binding (ISS); hydrolase activity (IEA); metal ion binding (IEA); NAD+ binding (IEA)
GO process: chromatin silencing at telomere (IGI); histone deacetylation (IMP); short-chain fatty acid metabolic process (IMP); transcription, DNA-templated (IEA)
GO component: nucleus (IEA)
Domains: DHS-like NAD/FAD-binding domain; Sirtuin family; Sirtuin family, catalytic core domain; Sirtuin family, catalytic core small domain